Exchange and demand reactions in Homo sapiens
Subsystem of Capuani2015 - Human Core Catabolic Network (BioModels MODEL1506170000), a genome-scale metabolic model of Homo sapiens. It holds 22 reactions.

Boundary reactions, model, both ways: CO2; O2; H2O; H+.
Boundary reactions, model, enters the system: D-Glucose; L-Glutamine; L-Phenylalanine; L-Methionine.
Boundary reactions, model, leaves the system: Ammonium; Methyl_group; L-Tyrosine; L-Asparagine; L-Glutamate; L-Alanine; L-Aspartate; L-Proline; L-Serine; L-Arginine; Glycine; L-Cysteine; Hexadecanoate (n-C16:0); L-Lactate.